Curated chemical-gene interactions, Comparative Toxicogenomics Database
Organism: organism not stated

The compound results in decreased susceptibility to protein:
- TNF (PMID 22023385)

Compound: methyl heptine carbonate (MeSH C023027)
